Amphetamine addiction
Signed signalling graph, receptors to effectors. Organism: Homo sapiens.
Genes (64): ADCY5, ARC, ATF2, ATF4, ATF6B, CACNA1C, CACNA1D, CALM1, CALM2, CALM3, CALML3, CALML5, CALML6, CAMK2A, CAMK2B, CAMK2D, CAMK2G, CAMK4, CREB1, CREB3, CREB3L1, CREB3L2, CREB3L3, CREB3L4, CREB5, DRD1, FOS, FOSB, GNAS, GRIA1, GRIA2, GRIA3, GRIA4, GRIN1, GRIN2A, GRIN2B, GRIN2C, GRIN2D, GRIN3A, GRIN3B, HDAC1, JUN, MAOA, MAOB, PDYN, PPP1CA, PPP1CB, PPP1CC, PPP1R1B, PPP3CA, PPP3CB, PPP3CC, PPP3R1, PPP3R2, PRKACA, PRKACB, PRKACG, PRKCA, PRKCB, PRKCG, SIRT1, SLC6A3, STX1A, TH

- L-glutamic acid activates (+) GRIN3A; GRIA1
- amphetamine activates (+) TH
- TH activates (+) SLC6A3 STX1A
- amphetamine inhibits (-) MAOA
- MAOA (any of MAOA, MAOB) activates (+) Neurotransmitter degradation
- dopamine activates (+) DRD1
- CALML6 calcium atom (any of CALML6, CALML5, CALM1, CALM2, CALM3, CALML3) activates (+) CAMK4
- CAMK4 (any of CAMK4, CAMK2A, CAMK2B, CAMK2D, CAMK2G) activates (+) CREB3
- calcium atom CALML6 (any of CALML6, CALML5, CALM1, CALM2, CALM3, CALML3) activates (+) PPP3CA
- PRKCA (any of PRKCA, PRKCB, PRKCG) activates (+) SLC6A3 STX1A
- amphetamine activates (+) CAMK2A
- CAMK2A (any of CAMK2A, CAMK2B, CAMK2D, CAMK2G) activates (+) SLC6A3 STX1A
- SLC6A3 STX1A activates (+) dopamine
- dopamine activates (+) GRIA1; DRD1
- DRD1 activates (+) GNAS
- GNAS activates (+) ADCY5
- ADCY5 activates (+) 3',5'-cyclic AMP
- 3',5'-cyclic AMP activates (+) PRKACA
- PRKACA (any of PRKACA, PRKACB, PRKACG) activates (+) CACNA1C; GRIN3A; GRIA1; PPP1R1B; CREB3
- PPP1R1B inhibits (-) PPP1CA
- PPP1CA (any of PPP1CA, PPP1CB, PPP1CC) inhibits (-) CREB3
- CREB3 (any of CREB3, CREB1, ATF2, ATF6B, CREB3L4, ATF4, CREB3L2, CREB3L3, CREB3L1, CREB5) activates (+) PDYN; ARC; FOS
- ARC activates (+) Endocytosis
- GRIA1 (any of GRIA1, GRIA2, GRIA3, GRIA4) activates (+) Ligand-gated ion channel
- GRIN3A (any of GRIN3A, GRIN3B, GRIN1, GRIN2A, GRIN2B, GRIN2C, GRIN2D) activates (+) Ligand-gated ion channel
- CACNA1C (any of CACNA1C, CACNA1D) activates (+) Ion channel
- PRKACA (any of PRKACA, PRKACB, PRKACG) activates (+) CACNA1C; GRIN3A; PPP1R1B; CREB3
- PPP1R1B inhibits (-) GRIA1; PPP1CA; PRKACA
- CREB3 (any of CREB3, CREB1, ATF2, ATF6B, CREB3L4, ATF4, CREB3L2, CREB3L3, CREB3L1, CREB5) activates (+) FOSB HDAC1; FOSB SIRT1; FOSB JUN
- FOSB JUN inhibits (-) FOS
- FOSB SIRT1 inhibits (-) FOS
- FOSB HDAC1 inhibits (-) FOS